NrtR regulon
Streptococcus thermophilus CNRZ1066, RegPrecise 3

Biological process: NAD biosynthesis
Effector: Adenosine diphosphate ribose
Regulator family: NrtR
Regulator locus tag: str0428
Regulog: NrtR - Streptococcaceae
Regulator type: Transcription factor
Regulation mode: repressor
Size: 2 genes in 1 operons
Method: comparative genomics reconstruction; positions are relative to the first gene's start codon

Regulated operons:
- nadR-nrtR. Site: TTACTATATTTAAAAAGGATA at -26 (score 5.8). Genes: nadR (str0429): Nicotinamide-nucleotide adenylyltransferase, NadR family (EC 2.7.7.1) / Ribosylnicotinamide kinase (EC 2.7.1.22); nrtR (str0428): NAD biosynthesis transcriptional regulator NrtR, NrtR family.
